Pathway figure: Major pathways of cellular energy metabolism (A)
Paper: Sleep Disorders Associated with Primary Mitochondrial Diseases. Ryan J. Ramezani, et al. J Clin Sleep Med. 2014 Nov 15;10(11):1233-1239. PMC4224726, F1
Automatic matches of the figure's words to Homo sapiens gene names (unchecked): PDC, IL16, WDTC1

Caption: Major pathways of cellular energy metabolism (A). Glycolysis in the cytoplasm is linked to the tricarboxylic acid (TCA) cycle in mitochondria by the multi-component pyruvate dehydrogenase complex (PDC), which irreversibly decarboxylates pyruvate acetyl CoA, an intermediate that is also formed as a product of the β-oxidation of long-chain fatty acyl CoAs (LCF acyl CoAs). Alternatively, pyruvate is carboxylated by pyruvate carboxylase to oxaloacetate. Reducing equivalents (nicotinamide adenine dinucleotide NADH; flavin adenine dinucleotide, FADH2) are generated by reactions catalyzed by the PDC and the TCA cycle and donate electrons (e−) that enter the respiratory chain (B) at NADH ubiquinone-oxidoreductase (Complex I) or at succinate-ubiquinone oxidoreductase (Complex II). Electrons from Complexes I and II are transferred via coenzyme Q10 to ubiquinol-cytochrome c reductase (Complex III). Cytochromic oxidase (Complex IV) catalyses the reduction of molecular oxygen to water. Electron transfer at Complex I, III, and IV is coupled to the pumping of protons (H+) from the mitochondrial matrix to the inter-mitochondrial space. These protons are utilized by ATP synthase (Complex V) to generate ATP from ADP, thus completing the process of oxidative phosphorylation. All the enzymes of the PDC, the β-oxidation pathway and the TCA cycle are encoded by nuclear DNA (nDNA). Of the approximately 97 subunits comprising the respiratory chain complexes, only 13 are encoded by mitochondrial DNA, and the rest are nuclear-encoded (mtDNA:nDNA): Complex I (7:∼46); Complex II (0:4); Complex III (1:10); Complex IV (3:10); and Complex V (2:14). Panel B from reference (used with permission).
